Comparative Genomics Assisted Functional Characterization of Rahnella aceris ZF458 as a Novel Plant Growth Promoting Rhizobacterium
Comparative Genomics Assisted Functional Characterization of Rahnella aceris ZF458 as a Novel Plant Growth Promoting Rhizobacterium. Shuai Xu, et al. Front Microbiol. 2022;13:850084. PMC9015054, F5

Metabolic pathway map of R. aceris ZF458 related to plant growth promotion and environmental adaption.
